# acyl-CoA:1-alkenylglycerophosphoethanolamine O-acyltransferase
KEGG reaction R04413

Equation
Acyl-CoA + 1-(1-Alkenyl)-sn-glycero-3-phosphoethanolamine <=> CoA + O-1-Alk-1-enyl-2-acyl-sn-glycero-3-phosphoethanolamine

Compounds
  CoA (C00010, C21H36N7O16P3S)
  Acyl-CoA (C00040, C22H35N7O17P3SR)
  1-(1-Alkenyl)-sn-glycero-3-phosphoethanolamine (C04635, C7H15NO6PR)
  O-1-Alk-1-enyl-2-acyl-sn-glycero-3-phosphoethanolamine (C04756, C8H14NO7PR2)

Substrate-product pairs
  CoA / Acyl-CoA (RC00004)
  1-(1-Alkenyl)-sn-glycero-3-phosphoethanolamine / O-1-Alk-1-enyl-2-acyl-sn-glycero-3-phosphoethanolamine (RC00037)

Pathways
  Ether lipid metabolism (map00565)
  Metabolic pathways (map01100)

Enzymes
  1-alkenylglycerophosphoethanolamine O-acyltransferase (EC 2.3.1.121)

Orthologs
  lysophospholipid acyltransferase (LPCAT4, AGPAT7, K13512): human LPCAT4

Cross-references
  RHEA: 16248
